ZNF704 (zinc finger protein 704)
Homo sapiens, CollecTRI2

Regulator class: DNA-binding transcription factor
Content: signed links from curated resources and from text mining of abstracts (ExTRI2); counts in brackets are statements of an increase or a decrease

Repressed targets (4):
- AKT1 (AKT serine/threonine kinase 1): ExTRI2; PMID 37038184
- PER2 (period circadian regulator 2): ExTRI2; PMID 32651256
- MTOR (mechanistic target of rapamycin kinase): ExTRI2; PMID 37038184
- SORBS3 (sorbin and SH3 domain containing 3): ExTRI2 (0 up, 3 down); PMID 37038184
